Host metabolism of aryl amino acids to indole and phenol metabolites
Many circulating indole and phenol metabolites are host derived. Jenna E. AbuSalim, et al. bioRxiv. 2025 Oct 06;NA(NA). PMC12632330, S1

There is a conserved mammalian pathway across all aryl-amino acids where host enzymes can transaminate tryptophan, phenylalanine and tyrosine to their respective aryl-pyruvate and reduce to aryl-lactate. Additionally, indole-3-acetate, indole-3-carboxylic acid, and cinnamic acid are produced by host metabolism in vivo. While benzoic acid can also be made through host metabolism, it is still primarily a microbially derived metabolites isotope tracing of host metabolic pathways could only account for ~30% of benzoic acid production. Bacterial metabolism is required for circulating aryl-propionates, indole, phenol, cresol
